Organism: Shewanella loihica (strain ATCC BAA-1088 / PV-4)

Sub-pathway: phosphatidylethanolamine from CDP-diacylglycerol
Step 2 of 2: Phosphatidylserine decarboxylase proenzyme, gene psd (Shew_0557), UniProt A3QAD1, EC 4.1.1.65
  a 1,2-diacyl-sn-glycero-3-phospho-L-serine + H(+) = a 1,2-diacyl-sn-glycero-3-phosphoethanolamine + CO2 [RHEA:20828]
  Cofactors: pyruvate
  Location: Cell membrane; Peripheral membrane protein
  Evidence for the pathway: by sequence model

Pathway: phosphatidylethanolamine biosynthesis (phospholipid metabolism) in Shewanella loihica (strain ATCC BAA-1088 / PV-4).
